Organism: Homo sapiens

Regulation collected from pathway and interaction resources:
1. IRF7 (Interferon regulatory factor 7) induces transcription of [this gene product] [TRRUST, DoRothEA confidence D; PMID 17785777]

Intercellular roles and location: extracellular, ligand, secreted
SignaLink pathways: JAK/STAT

Target: IFNL2
Identifier: Q8IZJ0
Protein name: Interferon lambda-2